Organism: Homo sapiens

Subunits
B-cell lymphoma/leukemia 10 (BCL10, UniProt O95999). Involved in adaptive immune response (PubMed:25365219). Promotes apoptosis, pro-caspase-9 maturation and activation of NF-kappa-B via NIK and IKK. May be an adapter protein between upstream TNFR1-TRADD-RIP complex and the downstream NIK-IKK-IKAP complex. Is a substrate for MALT1 (PubMed:18264101).
Caspase-8 (CASP8, UniProt Q14790), EC 3.4.22.61. Most upstream protease of the activation cascade of caspases responsible for the TNFRSF6/FAS mediated and TNFRSF1A induced cell death. Binding to the adapter molecule FADD recruits it to either receptor. The resulting aggregate called death-inducing signaling complex (DISC) performs CASP8 proteolytic activation. The active dimeric enzyme is then liberated from the DISC and free to activate downstream apoptotic proteases. Proteolytic fragments of the N-terminal propeptide (termed CAP3, CAP5 and CAP6) are likely retained in the DISC. Cleaves and activates CASP3, CASP4, CASP6, CASP7, CASP9 and CASP10. May participate in the GZMB apoptotic pathways. Cleaves ADPRT. Hydrolyzes the small-molecule substrate, Ac-Asp-Glu-Val-Asp-|-AMC. Likely target for the cowpox virus CRMA death inhibitory protein. Isoform 5, isoform 6, isoform 7 and isoform 8 lack the catalytic site and may interfere with the pro-apoptotic activity of the complex.
Inhibitor of nuclear factor kappa-B kinase subunit alpha (CHUK, UniProt O15111), EC 2.7.11.10. Acts as part of the IKK complex in the conventional pathway of NF-kappa-B activation and phosphorylates inhibitors of NF-kappa-B thus leading to the dissociation of the inhibitor/NF- kappa-B complex and ultimately the degradation of the inhibitor. As part of the non-canonical pathway of NF-kappa-B activation, the MAP3K14-activated CHUK/IKKA homodimer phosphorylates NFKB2/p100 associated with RelB, inducing its proteolytic processing to NFKB2/p52 and the formation of NF-kappa-B RelB-p52 complexes. Also phosphorylates NCOA3. Phosphorylates 'Ser-10' of histone H3 at NF- kappa-B-regulated promoters during inflammatory responses triggered by cytokines
Inhibitor of nuclear factor kappa-B kinase subunit beta (IKBKB, UniProt O14920), EC 2.7.11.10. Acts as part of the IKK complex in the conventional pathway of NF-kappa-B activation and phosphorylates inhibitors of NF-kappa-B thus leading to the dissociation of the inhibitor/NF- kappa-B complex and ultimately the degradation of the inhibitor. Also phosphorylates NCOA3

Enzyme or complex: BCL10-CHUK-BCL10-IKBKB complex